Naflocort (USAN)
KEGG drug D05104
Also called: Naflocort monohydrate

Properties
  Formula: C29H33FO4. H2O
  Exact mass: 482.2469
  Mol weight: 482.58

Efficacy
  Anti-inflammatory (topical)

Comment
  Adrenocortical steroid

Cross-references
  CAS: 80738-47-2
  PubChem: 47206829
  LigandBox: D05104
